Chemotaxis protein CheA (cheA, PA0178)

Organism: Pseudomonas aeruginosa PAO1
Location: Cytoplasm
General function: Cell motility
Specific function: Involved in the transmission of sensory signals from the chemoreceptors to the flagellar motors. CheA is autophosphorylated; it can transfer its phosphate group to either CheB or CheY

Reactions
Adenosine triphosphate + protein L-histidine => ADP + protein N-phospho-L-histidine

Metabolites
Adenosine triphosphate; ADP

Gene Ontology
Component: cell part; cytoplasm; intracellular; intracellular part
Function: adenyl nucleotide binding; adenyl ribonucleotide binding; ATP binding; binding; catalytic activity; kinase activity; molecular transducer activity; nucleoside binding; protein histidine kinase activity; protein kinase activity; purine nucleoside binding; signal transducer activity; transferase activity; transferase activity, transferring phosphorus-containing groups; two-component sensor activity
Process: biological regulation; cellular metabolic process; chemotaxis; metabolic process; peptidyl-histidine phosphorylation; phosphate metabolic process; phosphorus metabolic process; phosphorylation; protein amino acid phosphorylation; regulation of biological process; regulation of cellular process; response to chemical stimulus; response to stimulus; signal transduction; signal transmission; signaling process; two-component signal transduction system (phosphorelay)